Subunit: GRIN1
Organism: Homo sapiens

Complexes listed under this subunit:
- GRIN1 x4 [PDB; PDB:8zh7, PDB:9gie]
- GRIN1 x2, GRIN2A, GRIN2C [PDB; PDB:8e99]
- GRIN1 x2, GRIN3A x2 [PDB; PDB:8uue, PDB:8usx, PDB:8usw]
- CHRNA7-NMDAR1 complex: CHRNA7, GRIN1 [CORUM; PMID 29261717]
- TIAM1-GRIN1 complex: GRIN1, TIAM1 [CORUM, Compleat; PMID 15721239]
- NMDA receptor_2C: GRIN1 x2, GRIN2C x2 [CellChatDB, CellPhoneDB, ComplexPortal, KEGG-MEDICUS, PDB, SIGNOR; PMID 19793963, 36309015, 24386575, 14755292, 25556790, 24462099, 26282925, 22246434; PDB:8e92, PDB:8e97, PDB:8e94, PDB:8e93, PDB:8e98]
- NMDA receptor_2A: GRIN1 x2, GRIN2A x2 [CellChatDB, CellPhoneDB, ComplexPortal, KEGG-MEDICUS, PDB, SIGNOR; PMID 19793963, 24386575, 14755292, 25556790, 26282925, 22246434, 18184566; PDB:8vuq, PDB:9mum, PDB:5kcj, PDB:6irf, PDB:8vun, PDB:8vul, PDB:7eos, PDB:7eou]
- NMDA receptor_2D: GRIN2D x2, GRIN1 x2 [CellChatDB, CellPhoneDB, ComplexPortal, KEGG-MEDICUS, PDB, SIGNOR; PMID 36959261, 19793963, 36309015, 24386575, 14755292, 25556790, 24462099, 26282925, 22246434, 18184566; PDB:8e96, PDB:7yfl, PDB:7yfm, PDB:7yfr, PDB:7yff, PDB:7yfo, PDB:8y1v]